EC 2.7.1.194: protein-Npi-phosphohistidine-L-ascorbate phosphotransferase (BRENDA)
Reaction: [protein]-Npi-phospho-L-histidine + L-ascorbate[side 1] = [protein]-L-histidine + L-ascorbate 6-phosphate[side 2]
Class: Transferases > Transferring phosphorus-containing groups > Phosphotransferases with an alcohol group as acceptor
Synonyms: EIISga, IISga, IIUla, L-ascorbate PTS permease, L-ascorbate transporter, SgaA, SgaB, SGAT, sgaTBA, SgaTBA permease, SgaTBA PTS permease, UlaA, ulaABC, vitamin C transporter
KEGG pathways: Ascorbate and aldarate metabolism; Microbial metabolism in diverse environments
MetaCyc pathways: L-ascorbate degradation I (bacterial, anaerobic)
BRENDA pathways: ascorbate metabolism

Protein:
- Escherichia coli, Escherichia coli BW25113, Caldanaerobacter subterraneus subsp. tengcongensis, Clostridium perfringens, Corynebacterium glutamicum, Corynebacterium glutamicum ATCC 13032, Enterococcus faecalis, Enterococcus faecium, Halalkalibacterium halodurans, Lactiplantibacillus plantarum, Leuconostoc mesenteroides, Leuconostoc mesenteroides ATCC 8293, Listeria innocua, Listeria monocytogenes, Malacoplasma penetrans, Mycoplasma pneumoniae, Mycoplasmopsis pulmonis, Oceanobacillus iheyensis, Pasteurella multocida, Salmonella enterica subsp. enterica serovar Typhimurium, Shigella flexneri, Shigella flexneri 301, Streptococcus agalactiae, Streptococcus agalactiae 2603 V/R, Streptococcus mutans, Streptococcus mutans UA159, Streptococcus pneumoniae, Streptococcus pyogenes, Streptomyces coelicolor, Vibrio cholerae serotype O1, Vibrio parahaemolyticus, Vibrio vulnificus, Vibrio vulnificus CMCP6, Yersinia pestis [Zhang 2003, Hvorup 2003]
- subspecies Staphylococcus aureus aureus; Staphylococcus aureus, Staphylococcus aureus MW2 [Hvorup 2003]
- PM0764 (Q9CMQ1); Pasteurella multocida, Pasteurella multocida Pm70 [Luo 2018]
- ulaA (P39301); Escherichia coli [Luo 2015]

Natural substrates and products:
- the sgaTBA genes of Escherichia coli encode a putative 12-transmembrane alpha-helical segment transporter, an enzyme IIB-like protein and an enzyme IIA-like protein of the phosphotransferase system, respectively. All three proteins as well as the energy-coupling phosphotransferase system proteins, enzyme I and HPr, are required for the anaerobic utilization and uptake of L-ascorbate in vivo and its phosphoenolpyruvatedependent phosphorylation in vitro; Escherichia coli, Escherichia coli BW25113 [Zhang 2003]
- [protein]-Npi-phospho-L-histidine + L-ascorbate[side 1] -> [protein]-L-histidine + L-ascorbate 6-phosphate[side 2]; Salmonella enterica subsp. enterica serovar Typhimurium, Lactiplantibacillus plantarum, Staphylococcus aureus, Escherichia coli, Enterococcus faecalis, Streptococcus pneumoniae, Streptococcus pyogenes, Enterococcus faecium, Leuconostoc mesenteroides, Corynebacterium glutamicum, Streptomyces coelicolor, Yersinia pestis, Clostridium perfringens, Vibrio parahaemolyticus, Streptococcus agalactiae, Vibrio cholerae serotype O1, Streptococcus mutans, Mycoplasma pneumoniae, Listeria monocytogenes, Shigella flexneri, Halalkalibacterium halodurans, Pasteurella multocida, Listeria innocua, Caldanaerobacter subterraneus subsp. tengcongensis, Mycoplasmopsis pulmonis, Vibrio vulnificus, Oceanobacillus iheyensis, Malacoplasma penetrans, Streptococcus agalactiae 2603 V/R, Corynebacterium glutamicum ATCC 13032, Vibrio vulnificus CMCP6, Leuconostoc mesenteroides ATCC 8293, Shigella flexneri 301, Staphylococcus aureus MW2, Streptococcus mutans UA159, Pasteurella multocida Pm70 [Hvorup 2003, Luo 2015, Luo 2018]
- [protein]-Npi-phospho-L-histidine + L-ascorbate[side 1] -> [protein]-L-histidine + L-ascorbate 6-phosphate[side 2] (the L-ascorbate transporter is highly specific for L-ascorbate); Escherichia coli, Escherichia coli BW25113 [Zhang 2003]

Inhibitors (-):
- 2,5-diketogulonate (less than 15% inhibition at 0.5 mM); Escherichia coli [Zhang 2003]
- 2-ketogulonate (less than 15% inhibition at 0.5 mM); Escherichia coli [Zhang 2003]
- D-arabitol (34% inhibition at 0.5 mM); Escherichia coli [Zhang 2003]
- L-ascorbate (72% inhibition at 0.5 mM); Escherichia coli [Zhang 2003]

KM:
- 0.009 mM for L-ascorbate[side 1] (at pH 7.0 and 37°C); Escherichia coli [Zhang 2003]

Function:
- metabolism (the phosphotransferase system PTSasc is composed of two soluble energy-coupling proteins (EI and HPr) and an enzyme II complex (EIIA, EIIB, and EIIC) for the anaerobic uptake of ascorbate and its phosphorylation to L-ascorbate 6-phosphate in vivo); Pasteurella multocida [Luo 2018]

Localisation:
- membrane; Salmonella enterica subsp. enterica serovar Typhimurium, Lactiplantibacillus plantarum, Staphylococcus aureus, Escherichia coli, Enterococcus faecalis, Streptococcus pneumoniae, Streptococcus pyogenes, Enterococcus faecium, Leuconostoc mesenteroides, Corynebacterium glutamicum, Streptomyces coelicolor, Yersinia pestis, Clostridium perfringens, Vibrio parahaemolyticus, Streptococcus agalactiae, Vibrio cholerae serotype O1, Streptococcus mutans, Mycoplasma pneumoniae, Listeria monocytogenes, Shigella flexneri, Halalkalibacterium halodurans, Pasteurella multocida, Listeria innocua, Caldanaerobacter subterraneus subsp. tengcongensis, Mycoplasmopsis pulmonis, Vibrio vulnificus, Oceanobacillus iheyensis, Malacoplasma penetrans [Hvorup 2003]

Subunits:
- homodimer (2 * 51000, calculated from amino acid sequence); Escherichia coli [Luo 2015]

Molecular weight:
- 122300 Da (static light scattering); Escherichia coli [Luo 2015]
- 51000 Da (2 * 51000, calculated from amino acid sequence); Escherichia coli [Luo 2015]

Crystal structure:
- EIICasc in the inward-facing conformation, hanging drop vapor diffusion method, using 0.28 M CaCl2, 0.1M Tris-HCl, pH 7.5,42% (w/v) PEG400; Pasteurella multocida [Luo 2018]

Cloning:
- expressed in Escherichia coli C43 (DE3) cells; Pasteurella multocida [Luo 2018]

Purification:
- Ni-NTA column chromatography; Pasteurella multocida [Luo 2018]

Names used:
- EIICasc; Pasteurella multocida [Luo 2018]
- L-ascorbate transporter; Escherichia coli, Salmonella enterica subsp. enterica serovar Typhimurium, Lactiplantibacillus plantarum, Staphylococcus aureus, Enterococcus faecalis, Streptococcus pneumoniae, Streptococcus pyogenes, Enterococcus faecium, Leuconostoc mesenteroides, Corynebacterium glutamicum, Streptomyces coelicolor, Yersinia pestis, Clostridium perfringens, Vibrio parahaemolyticus, Streptococcus agalactiae, Vibrio cholerae serotype O1, Streptococcus mutans, Mycoplasma pneumoniae, Listeria monocytogenes, Shigella flexneri, Halalkalibacterium halodurans, Pasteurella multocida, Listeria innocua, Caldanaerobacter subterraneus subsp. tengcongensis, Mycoplasmopsis pulmonis, Vibrio vulnificus, Oceanobacillus iheyensis, Malacoplasma penetrans [Zhang 2003, Hvorup 2003, Luo 2018]
- SgaA (subunit); Salmonella enterica subsp. enterica serovar Typhimurium, Lactiplantibacillus plantarum, Staphylococcus aureus, Escherichia coli, Enterococcus faecalis, Streptococcus pneumoniae, Streptococcus pyogenes, Enterococcus faecium, Leuconostoc mesenteroides, Corynebacterium glutamicum, Streptomyces coelicolor, Yersinia pestis, Clostridium perfringens, Vibrio parahaemolyticus, Streptococcus agalactiae, Vibrio cholerae serotype O1, Streptococcus mutans, Mycoplasma pneumoniae, Listeria monocytogenes, Shigella flexneri, Halalkalibacterium halodurans, Pasteurella multocida, Listeria innocua, Caldanaerobacter subterraneus subsp. tengcongensis, Mycoplasmopsis pulmonis, Vibrio vulnificus, Oceanobacillus iheyensis, Malacoplasma penetrans [Hvorup 2003]
- SgaB (subunit); Salmonella enterica subsp. enterica serovar Typhimurium, Lactiplantibacillus plantarum, Staphylococcus aureus, Escherichia coli, Enterococcus faecalis, Streptococcus pneumoniae, Streptococcus pyogenes, Enterococcus faecium, Leuconostoc mesenteroides, Corynebacterium glutamicum, Streptomyces coelicolor, Yersinia pestis, Clostridium perfringens, Vibrio parahaemolyticus, Streptococcus agalactiae, Vibrio cholerae serotype O1, Streptococcus mutans, Mycoplasma pneumoniae, Listeria monocytogenes, Shigella flexneri, Halalkalibacterium halodurans, Pasteurella multocida, Listeria innocua, Caldanaerobacter subterraneus subsp. tengcongensis, Mycoplasmopsis pulmonis, Vibrio vulnificus, Oceanobacillus iheyensis, Malacoplasma penetrans [Hvorup 2003]
- SGAT; Escherichia coli [Zhang 2003]
- SGAT (subunit); Salmonella enterica subsp. enterica serovar Typhimurium, Lactiplantibacillus plantarum, Staphylococcus aureus, Escherichia coli, Enterococcus faecalis, Streptococcus pneumoniae, Streptococcus pyogenes, Enterococcus faecium, Leuconostoc mesenteroides, Corynebacterium glutamicum, Streptomyces coelicolor, Yersinia pestis, Clostridium perfringens, Vibrio parahaemolyticus, Streptococcus agalactiae, Vibrio cholerae serotype O1, Streptococcus mutans, Mycoplasma pneumoniae, Listeria monocytogenes, Shigella flexneri, Halalkalibacterium halodurans, Pasteurella multocida, Listeria innocua, Caldanaerobacter subterraneus subsp. tengcongensis, Mycoplasmopsis pulmonis, Vibrio vulnificus, Oceanobacillus iheyensis, Malacoplasma penetrans [Hvorup 2003]
- sgaTBA (operon name); Escherichia coli, Salmonella enterica subsp. enterica serovar Typhimurium, Lactiplantibacillus plantarum, Staphylococcus aureus, Enterococcus faecalis, Streptococcus pneumoniae, Streptococcus pyogenes, Enterococcus faecium, Leuconostoc mesenteroides, Corynebacterium glutamicum, Streptomyces coelicolor, Yersinia pestis, Clostridium perfringens, Vibrio parahaemolyticus, Streptococcus agalactiae, Vibrio cholerae serotype O1, Streptococcus mutans, Mycoplasma pneumoniae, Listeria monocytogenes, Shigella flexneri, Halalkalibacterium halodurans, Pasteurella multocida, Listeria innocua, Caldanaerobacter subterraneus subsp. tengcongensis, Mycoplasmopsis pulmonis, Vibrio vulnificus, Oceanobacillus iheyensis, Malacoplasma penetrans [Zhang 2003, Hvorup 2003]
- SgaTBA permease; Salmonella enterica subsp. enterica serovar Typhimurium, Lactiplantibacillus plantarum, Staphylococcus aureus, Escherichia coli, Enterococcus faecalis, Streptococcus pneumoniae, Streptococcus pyogenes, Enterococcus faecium, Leuconostoc mesenteroides, Corynebacterium glutamicum, Streptomyces coelicolor, Yersinia pestis, Clostridium perfringens, Vibrio parahaemolyticus, Streptococcus agalactiae, Vibrio cholerae serotype O1, Streptococcus mutans, Mycoplasma pneumoniae, Listeria monocytogenes, Shigella flexneri, Halalkalibacterium halodurans, Pasteurella multocida, Listeria innocua, Caldanaerobacter subterraneus subsp. tengcongensis, Mycoplasmopsis pulmonis, Vibrio vulnificus, Oceanobacillus iheyensis, Malacoplasma penetrans [Hvorup 2003]
- SgaTBA PTS permease; Escherichia coli [Zhang 2003]
- UlaA; Escherichia coli, Pasteurella multocida [Luo 2015, Luo 2018]
- vitamin C transporter; Escherichia coli [Luo 2015]

References:
[Zhang 2003] Zhang, Z.; Aboulwafa, M.; Smith, M.; Saier Jr., M. The ascorbate transporter of Escherichia coli (2003), J. Bacteriol., 185, 2243-2250.
[Hvorup 2003] Hvorup, R.; Chang, A.B.; Saier, M.H. Bioinformatic analyses of the bacterial L-ascorbate phosphotransferase system permease family (2003), J. Mol. Microbiol. Biotechnol., 6, 191-205.
[Luo 2015] Luo, P.; Yu, X.; Wang, W.; Fan, S.; Li, X.; Wang, J. Crystal structure of a phosphorylation-coupled vitamin C transporter (2015), Nat. Struct. Mol. Biol., 22, 238-241.
[Luo 2018] Luo, P.; Dai, S.; Zeng, J.; Duan, J.; Shi, H.; Wang, J. Inward-facing conformation of L-ascorbate transporter suggests an elevator mechanism (2018), Cell Discov., 4, 35 .